Curated chemical-gene interactions, Comparative Toxicogenomics Database
Organism: Homo sapiens

The compound results in increased expression of mRNA:
- GZMB, IFNG, PRF1 (PMID 23404187)

The compound results in decreased secretion of protein:
- VEGFA, VEGFC (PMID 19779139)

The compound results in decreased expression of mRNA:
- FLT4 (PMID 23404187)

The compound results in decreased expression of protein:
- FLT4 (PMID 23404187)

The compound results in decreased phosphorylation of protein:
- FLT4 (PMID 19779139)

The compound results in increased expression of protein:
- IFNG (PMID 23404187)

Interactions in context:
- FLT4 protein affects the reaction [the compound results in increased expression of IFNG protein] (PMID 23404187)
- the compound inhibits the reaction [lysophosphatidic acid results in increased expression of LYVE1 protein] (PMID 18642114)
- the compound inhibits the reaction [lysophosphatidic acid results in increased expression of PDPN protein] (PMID 18642114)
- the compound inhibits the reaction [lysophosphatidic acid results in increased expression of PECAM1 protein] (PMID 18642114)
- the compound inhibits the reaction [lysophosphatidic acid results in increased expression of PROX1 protein] (PMID 18642114)

Effects on cell and tissue processes:
- the compound results in decreased actin cytoskeleton organization, in Neuroglia, Cell Line, Tumor (PMID 25268128)
- [the compound results in decreased actin cytoskeleton organization] which affects regulation of cell shape, in Neuroglia, Cell Line, Tumor (PMID 25268128)
- the compound results in increased apoptotic process, in Dermis, Microvessels, Endothelial Cells (PMID 15386354)
- the compound inhibits the reaction [VEGFC protein results in increased cell chemotaxis], in Stomach, Cell Line, Tumor (PMID 26115478)
- the compound inhibits the reaction [VEGFC protein results in increased cell migration], in Stomach, Cell Line, Tumor (PMID 26115478)
- the compound inhibits the reaction [VEGFC protein mutant form results in increased cell population proliferation], in Dermis, Microvessels, Endothelial Cells (PMID 15386354)
- the compound results in decreased cell population proliferation, in Dermis, Microvessels, Endothelial Cells (PMID 15386354)
- the compound results in decreased cellular metabolic process, in Stomach, Cell Line, Tumor (PMID 26115478)
- [the compound affects mitotic cell cycle process] which results in decreased G0 to G1 transition, in Neuroglia, Cell Line, Tumor (PMID 25268128)
- [the compound affects mitotic cell cycle process] which results in increased G2/M transition of mitotic cell cycle, in Neuroglia, Cell Line, Tumor (PMID 25268128)
- the compound results in decreased microtubule cytoskeleton organization, in Neuroglia, Cell Line, Tumor (PMID 25268128)
- [the compound results in decreased microtubule cytoskeleton organization] which affects regulation of cell shape, in Neuroglia, Cell Line, Tumor (PMID 25268128)
- the compound affects mitotic cell cycle process, in Neuroglia, Cell Line, Tumor (PMID 25268128)
- the compound affects regulation of cell shape, in Neuroglia, Cell Line, Tumor (PMID 25268128)
- the compound inhibits the reaction [lysophosphatidic acid results in increased tube formation], in Human Umbilical Vein Endothelial Cells (PMID 18642114)

Compound: 3-(4-dimethylamino-naphthalen-1-ylmethylene)-1,3-dihydro-indol-2-one (MeSH C441602)
